pentabrominated diphenyl ether 100
Mus musculus, Comparative Toxicogenomics Database, MeSH C517827

Interactions in context:
- pentabrominated diphenyl ether 100 inhibits the reaction [Tetrachlorodibenzodioxin results in increased activity of AHR protein] (PMID 16601081)
- pentabrominated diphenyl ether 100 inhibits the reaction [Tetrachlorodibenzodioxin results in increased activity of CYP1A1 protein] (PMID 16601081)
